Possible Homo sapiens genes, matched automatically to the figure's text: XIAP, NMNAT2, NGF, SARM1, NMNAT1

Caption: Mechanism of axon degeneration and sites of action of chemotherapeutic drugs. Axon degeneration is determined by factors that can either enhance death and/or inhibit survival pathways. Key mechanisms that underlie this pathway are transcriptional programs, microtubule-dependent transport, local translation to modulate mitochondrial function, and proteolysis. Chemotherapeutic agents (illustrated by colored skull and cross bones) that are currently known to modulate these key mechanisms are depicted (see text for detail). (1) During developmental axon pruning, target-derived neurotrophins instruct transcription of key pro-survival genes (Bclw). Under neurotrophic deprivation, the function of pro-survival genes is overcome by induction of pro-death genes (Puma). (2) Key transcripts of neurotrophin-dependent retrograde response genes (Bclw) are transported in an anterograde manner by kinesin motor proteins toward distal axons. Cell soma-derived factors (NMNAT2) are also transported to axons to replenish axonal pools of proteins with fast turnover rate. (3) Local translation of Bclw and LaminB2 (not shown) modulates mitochondrial function to inhibit the caspase cascade. Mitochondrial and ER integrity is also critical for maintaining Ca2+ homeostasis to prevent activation of Ca2+-dependent calpains. (4) Neurotrophic deprivation leads to degradation of XIAP, a key inhibitor of the caspase cascade. NMNAT2, a survival factor with a short half-life, is possibly degraded through the proteasome in axons. (5) Vincristine and axotomy activates SARM1 and DLK/MAPK signaling, leading to activation of calpains, the ultimate convergence point for executing axon degeneration. Expression of Wlds, axonal NMNAT1, or NMN deaminase provides protection against vincristine or injury-induced degeneration. (6) Non neuron-autonomous effects from other cell types can potentially sensitize axons to degeneration during CIPN. Paclitaxel-induced neurotoxicity can mediate inflammatory response and epithelial damage to perturb skin homeostasis. Bclw, Bcl-2-like protein 2; Puma, p53 upregulated modulator of apoptosis; NMNAT, nicotinamide mononucleotide adenylyltransferase; ER, endoplasmic reticulum; IP3R, inositol 1,4,5-triphosphate receptor; BAX, Bcl-2-like protein 4; XIAP, X-linked inhibitor of apoptosis protein; SARM1, sterile α-motif-containing and armadillo-motif-containing protein; DLK, dual leucine zipper kinase; MAPK, mitogen-activated protein kinase; Wlds, Wallerian degeneration slow; NMN, nicotinamide mononucleotide; CIPN, chemotherapy-induced peripheral neuropathy.
Paper: A Mechanistic Understanding of Axon Degeneration in Chemotherapy-Induced Peripheral Neuropathy. Yusuke Fukuda, et al. Front Neurosci. 2017;11:481. PMC5583221, F1
Pathway figure: Mechanism of axon degeneration and sites of action of chemotherapeutic drugs
